ZNF394: pathway-derived functional interactions
Reactome functional interaction network. Organism: Homo sapiens.

- ZNF394 is acted on by [expression control] GABPA, SP2.